# HutC regulon

Organism: Oceanicaulis alexandrii HTCC2633
Source: RegPrecise 3
Regulator type: Transcription factor
Regulation mode: repressor
Size: 5 genes in 2 operons
Method: comparative genomics reconstruction; positions are relative to the first gene's start codon

Regulated operons:
Operon hutI-hutH-hutU-hutG2
  Site: AATATGTATAGACATATT at 15 (score 6.2)
  hutI (OA2633_11044): Imidazolonepropionase (EC 3.5.2.7)
  hutH (OA2633_11049): Histidine ammonia-lyase (EC 4.3.1.3)
  hutU (OA2633_11054): Urocanate hydratase (EC 4.2.1.49)
  hutG2 (OA2633_11059): Formiminoglutamase (EC 3.5.3.8)
Operon hutC
  Site: AATATGTCTATACATATT at -75 (score 6.2)
  hutC (OA2633_11039): Histidine utilization repressor, GntR family

Biological process: Histidine utilization
Effector: cis-Urocanic acid
Regulator family: GntR/Others
Regulator locus tag: OA2633_11039
Regulog: HutC - Rhodobacterales
